beta-lactamase class C ADC
KEGG ortholog K20319
Symbol: blaADC
EC: 3.5.2.6

[Pathways]
* beta-Lactam resistance (map01501)

[Functional classification]
* KEGG Orthology (KO) > Brite Hierarchies > Protein families: signaling and cellular processes > Antimicrobial resistance genes
* Enzymes > 3. Hydrolases > 3.5  Acting on carbon-nitrogen bonds, other than peptide bonds > 3.5.2  In cyclic amides > 3.5.2.6  beta-lactamase
* Antimicrobial resistance genes > Gene variants > beta-Lactamase genes > Class C [MT]
* Antimicrobial resistance: KEGG signatures [br01600.html] > Signature KOs for antimicrobial resistance

[Cross-references]
* COG: COG1680
* GO: 0008800

[References]
* Bou G and Martinez-Beltran J. Cloning, nucleotide sequencing, and analysis of the gene encoding an AmpC beta-lactamase in Acinetobacter baumannii. Antimicrob Agents Chemother 44:428-32 (2000) doi:10.1128/AAC.44.2.428-432.2000
